Enzyme: Transferred to 4.2.2.17
EC 2.4.1.200
Class: Transferases > Glycosyltransferases > Hexosyltransferases

[Comment]
Transferred entry: inulin fructotransferase (depolymerizing, difructofuranose-1,2':2',1-dianhydride-forming). Now EC 4.2.2.17, inulin fructotransferase (DFA-I-forming). The enzyme was wrongly classified as a transferase rather than a lyase

[History]
EC 2.4.1.200 created 1992, deleted 2004
